Reaction catalysed:
- 3'-phosphoadenylyl sulfate + H2O = sulfate + adenosine 3',5'-bisphosphate + 2 H(+)
Rhea reactions: 3'-phosphoadenylyl sulfate + H2O = sulfate + adenosine 3',5'-bisphosphate + 2 H(+) (RHEA:11232)

This is EC 3.6.2.2, phosphoadenylylsulfatase.
Other names: 3-phosphoadenylyl sulfatase; PAPS sulfatase
Class: Hydrolases (EC 3.-.-.-) > Acting on acid anhydrides (EC 3.6.-.-) > In sulfonyl-containing anhydrides (EC 3.6.2.-)
